Organism: Homo sapiens
Assembly: Heteropentamer

Components:
1. GABRA1 (Gamma-aminobutyric acid receptor subunit alpha-1, UniProt P14867), 2 copies
2. GABRB3 (Gamma-aminobutyric acid receptor subunit beta-3, UniProt P28472), 3 copies

Ligands: Gamma-aminobutyric acid (CHEBI:16865)
Rhea reactions: RHEA:29823
PDB structures: 7PC0, 7PBD, 7PBZ
EMDB maps: EMD-13315, EMD-13290, EMD-13314
Evidence: physical interaction evidence used in manual assertion (ECO:0000353); intact:EBI-48441902
References: PMID 9092594, PMID 24909990, PMID 35140402

Complex: GABA-A receptor, alpha1-beta3 complex
Complex Portal accession: CPX-8729
Also called: Gamma-aminobutyric acid (GABA-A) receptor; GABA-A alpha1/beta3 receptor; GABRA1/GABRB3 receptor; GABA-A (a1-b3) receptor

Ligand-gated chloride channel which acts as the main driver of fast inhibitory neurotransmission in the nervous system. GABA (CHEBI:16865), the major inhibitory neurotransmitter in the vertebrate brain, mediates neuronal inhibition by binding to the GABA/benzodiazepine (BZD) receptor and opening a chloride ion-selective pore. GABA-A receptors assemble in specific combinations of receptor subunits from a pool of nineteen in a cell-type specific manner, giving rise to receptors with distinct distributions and functions in both physiological and disease states. Their many allosteric sites, which bind compounds with anticonvulsant, anti-anxiety, analgesic, sedative and anaesthetic properties make GABA-A receptors attractive drug targets. GABA-A alpha/beta receptors comprise a sizeable population of extrasynaptic receptors known for tonic inhibition and share common properties regardless of the specific alpha or beta subtype. Two distinct traits of tonic inhibition include: 1) a low open-channel probability (Po) in response to GABA to avoid over-damping neuronal circuitry. 2) high sensitivity to inhibition by endogenous Zn2+, with alpha/beta receptors being the most sensitive of all isoforms, with physiological and pathological consequences during development and in conditions such as temporal lobe epilepsy.

Properties: GABA-A receptor, alpha-1/beta-3 (a1b3), a heteropentameric form with two orthosteric b3-a1 GABA binding sites. Exists in a stoichiometry of two alpha-1 (a1) and three beta-3 (b3) subunits. Ordered as a1/b3/b3/a1/b3 in a clockwise direction, the third subunit (b3 (chain C), occupies the equivalent of the 'gamma-position' in synaptic alpha-beta-gamma (a/b/g) GABA-A receptors. Receptor components comprise an extracellular domain (ECD) rich in beta-sheets, a transmembrane domain (TMD) consisting of four alpha helices, and two intracellular, unstructured loops; a short M1-2 and a longer M3-4 loop, connecting the alpha-helices. The ECDs harbor the sites for the natural agonist GABA and drugs, such as benzodiazepines, while the TMD hosts the binding site for allosteric modulators such as endogenous neurosteroids. Binding to GABA induces a realignment that mirrors those observed for a/b/g receptors, with the beta-subunit ECD in alpha/beta receptors that occupies the ‘gamma-position’ mimicking that of the gamma-subunit ECD in a/b/g receptors.

Gene Ontology: GABA-A receptor activity (GO:0004890); chloride channel activity (GO:0005254); gamma-aminobutyric acid signaling pathway (GO:0007214); neurotransmitter receptor activity (GO:0030594); GABA-A receptor complex (GO:1902711)